Organism: Homo sapiens
Source: HPMR, subclass

Members (14):
- ALK, FLT1, FLT3, FLT4, KDR, LTK, MUSK, PDGFRA, PDGFRB, PTK7, ROS1, RYK, TEK, TIE1

Category: VEGF/PDGF